Organisms with evidence: Catharanthus roseus, Citrus x paradisi, Rosa hybrid cultivar
Source: PlantCyc 17.0

Steps:
1. quercetin + UDP-α-D-glucose => UDP + quercetin-3-O-β-D-glucoside + H+ (EC 2.4.1.91)
   enzyme: flavonol 3-O-glucosyltransferase [Lotus japonicus], encoded by LjContig00222g0010297, Lj3g0021326, LjContig00155g0000309, LjContig00155g0013494, Lj4g0025345, Lj1g0007161, LjContig00155g0015810, Lj4g0004361, Lj6g0021042, LjContig00155g0015949, Lj1g0010913, Lj4g0013360, LjContig00155g0014724, LjContig00155g0003088, Lj2g0010208, Lj5g0002064
   enzyme: Glyma.02G104600 [Glycine max], encoded by Glyma.02G104600
   enzyme: Glyma.02G105300 [Glycine max], encoded by Glyma.02G105300
   enzyme: quercetin 3-O-glucosyltransferase [Arabidopsis thaliana], encoded by UGT73B4 (AT2G15490), UGT71D1 (AT2G29730), UGT73B3 (AT4G34131), UGT89B1 (AT1G73880), UGT76E2 (AT5G59590), UGT76E1 (AT5G59580), UGT71C3 (AT1G07260), UGT71C4 (AT1G07250), UGT88A1 (AT3G16520), UGT71B5 (AT4G15280), UGT72B3 (AT1G01420), UGT76E12 (AT3G46660), UGT78D3 (AT5G17030), UGT76E11 (AT3G46670), UGT71B8 (AT3G21800), UGT73B5 (AT2G15480), UGT71C5 (AT1G07240), UGT71C2 (AT2G29740)
   enzyme: quercetin-3-O-glucosyltransferase [Allium cepa], encoded by UGT73G1; evidence: PMID 14568073. Note: A flavonol glucosyltransferase was isolated from the epidermis of yellow onions (Allium cepa) recombinantly expressed in Escherichia coli and biochemically characterized with regard to molecular function and catalytic properties. The quercetin-O-glucosyltransferase (UGT73G1) catalyzed the transglucosylation of a wider spectrum of flavonoids but expressing high regiospecificity towards the positions C-3 (C-ring), C-7 (A-ring) and C-4' (B-ring) forming mono- and diglucosides in the process. Within the scope of compounds tested and using quercetin as substrate the monoglucosides quercetin 4'-O-glucoside, quercetin-3-glucoside and quercetin 7-O-glucoside were formed together with the diglucosides quercetin 3,4'-O-diglucoside and quercetin 3,7-O-diglucoside. Quercetin-3-O-glucoside and quercetin 3,4'-O-diglucoside were the main products indicating the involvement of UGT73G1 in the biosynthesis of the predominant flavonol glucosides which occur in onion. The molecular weight of the protein determined by SDS-PAGE was between 52 and 54 kDa but was not further specified. When the recombinant UGT73G1 was incubated with quercetin-3-glucoside the main product was quercetin 3,4'-O-diglucoside and the minor product quercetin 3,7-O-diglucoside indicating that quercetin-3-glucoside is the major intermediate for the biosynthesis of both diglucosides.
   enzyme: Glyma.12G058302 [Glycine max], encoded by Glyma.12G058302
   enzyme: Glyma.06G206700 [Glycine max], encoded by Glyma.06G206700
   enzyme: Glyma.11G134300 [Glycine max], encoded by Glyma.11G134300
   enzyme: quercetin 3-O-glucosyltransferase [Fagopyrum esculentum], gene not recorded (protein flavonoid 3-O-glucosyltransferase). Note: The formation of quercetin-3-glucoside from quercetin is catalyzed by the quercetin 3-O-glucosyltransferase which has been isolated from cotyledons of Fagopyrum esculentum (buckwheat). The enzyme was purified to homogeneity and characterized with regard to molecular function and catalytic properties. Quercetin 3-O-glucosyltransferase of buckwheat was very specific towards quercetin and UDP-α-D-glucose but also accepted with low efficiency kaempferol (15.2%) and apigenin (14.9%). The disproportional distribution of rutin in the leaves (very high in upper epidermis and lower in mesophyll and lower epidermis) versus the more consistent activity of quercetin 3-O-glucosyltransferase among all tissues of the leaves indicates that the enzyme functions in the precursor production of quercetin-3-glucoside for rutin biosynthesis especially in the upper epidermis. The quercetin 3-O-glucosyltransferase (Q-3-O-GT) activity mirrored the rutin accumulation observed in the various developmental phases during cotyledon growth. The activity of Q-3-O-GT rose with rutin accumulation and quickly decreased after rutin reached its peak emphasizing its role in rutin biosynthesis
   enzyme: quercetin 3-O-glucosyltransferase [Dimorphandra mollis], gene not recorded (protein flavonoid 3-O-glucosyltransferase). Note: Quercetin 3-O-glucosyltransferase, the enzyme catalyzing the 3-O-glucosylation of quercetin to yield quercetin-3-glucoside was isolated and partially purified from leaves of Dimorphandra mollis (fava d'anta or faveiro), a tree which belongs in the Fabaceae family and grows in the Brazilian savannah (cerrado). Under salt, drought or flood stress the concentration of quercetin, quercetin-3-glucoside and rutin increased along with the corresponding enzyme activities, i.e. quercetin 3-O-glucosyltransferase which was twice as high under flood stress compared to the control.
   enzyme: quercetin 3-O-glucosyltransferase [Rosa hybrid cultivar], encoded by UF3GT2. Note: A cDNA library derived from young, colored leaves of Rosa hybrid cultivar was employed to identify potential flavonol 3-O-glucosyltransferases using UF3GT fragments from Gentiana as a template. The resulting cDNA was recombinantly expressed in yeast and studied with regard to molecular function and biochemical properties. The recombinant flavonol 3-O-glucosyltransferase (UF3GT2) demonstrated a strict substrate affinity towards flavonol aglycones such as quercetin (100% relative activity), myricetin (43%) and kaempferol (42%) and did not glucosylate anthocyanins. The formed 3-O-glucosides, i.e. quercetin-3-glucoside, kaempferol-3-glucoside and myricetin 3-O-glucoside have been found in various rose cultivars. UF3GT2 transcripts were found especially at stage 3 of flower development (sepals open and petals are pink) and were co-expressed along with flavonol synthase indicating their involvement in flower pigmentation processes. Phylogenetic analysis also pointed towards an early gene duplication from UF3GT1 (anthocyanidin 3-O-glucosyltransferase; Rosa hybrid cultivar) before speciation.
   enzyme: quercetin 3-O-glucosyltransferase [Citrus x paradisi], encoded by F3OGT; inhibited by Fe2+, tetranitromethane, 2,4-dinitrobenzenesulfonyl chloride, diacetyl, 5,5'-dithio-bis-2-nitrobenzoate, 1-fluoro-2,4-dinitrobenzene, UDP (allosteric), Zn2+, Cu2+, N-bromosuccinimide, diethylpyrocarbonate; evidence: PMID 19733370. Note: A flavonol glucosyltransferase in Citrus paradise was identified and cloned using primers of a homologue glucosyltransferase from Citrus sinensis. The cDNA was expressed in Escherichia coli and shown to encode a flavonol 3-O-glucosyltransferase (F3OGT) with affinity towards the flavonol aglycones quercetin, kaempferol and myricetin catalyzing the formation of the corresponding 3-O-glucosides, i.e. quercetin-3-glucoside, kaempferol-3-glucoside and myricetin 3-O-glucoside. All other tested substrates, i.e. flavanone, dihydroflavonols, flavone, isoflavone and anthocyanidine were not accepted. The flavonol 3-O-glucosyltransferase regiospecifically glucosylated the flavonol 3-O position of ring C but was shown to depend in enzyme activity on the hydroxylation pattern of the B-ring. O-methylated flavonols (B-ring) were not accepted at all and the hydroxyl 3',4'-position (quercetin) was favored over both 4' (kaempferol) and 3',4',5'-position (myricetin). Quercetin was preferred under non-limiting substrate conditions whereas the enzyme exhibited the highest enzyme efficiency (Kcat/Km) towards kaempferol indicating a more efficient substrate binding at the active site than the other tested flavonols. Using inhibitors which are known to modify certain amino acids the importance of cysteine, histidine, arginine, tryptophan, and tyrosine residues for enzymatic activity was emphasized.
   enzyme: Glyma.02G104800 [Glycine max], encoded by Glyma.02G104800
   enzyme: UDP-glucose:quercetin 3-O-beta-D-glucosyltransferase [Citrus x paradisi], encoded by FGT; evidence: PMID 19733370. Note: A cDNA clone was isolated from Citrus x paradisi. The cDNA encoded a protein that is 96% homologous to C.sinensis FGT. The enzyme catalyzed the glycosylation of flavonol aglycones a quercetin, kaempferol and myricetin. This enzyme does not glucosylate the anthocyanadin, cyanidin unlike many FGT's isolated from other species.
   enzyme: Glyma.03G187600 [Glycine max], encoded by Glyma.03G187600
   enzyme: Glyma.U031524 [Glycine max], encoded by Glyma.U031524
   enzyme: Glyma.14G046500 [Glycine max], encoded by Glyma.14G046500
   enzyme: Glyma.01G067100 [Glycine max], encoded by Glyma.01G067100
   enzyme: quercetin 3-O-glucosyltransferase [Arabidopsis thaliana], encoded by UGT78D2 (AT5G17050); evidence: PMID 15807784, 17277900. Note: The At5g17050 gene has been found to encode a flavonoid 3-O-glucosyltransferase in Arabidopsis thaliana introducing a glucose group to the 3-position of the flavonoid C-ring. The gene was induced in response to plants overexpressing the PAP1 gene encoding an MYB transcription factor. Homozygote mutants bearing T-DNA insertions of the gene did not produce the protein and were found to contain significantly less anthocyanins than the wild type. The molecular function was confirmed by expressing recombinant proteins in E. coli. The enzyme accepted both anthocyanidins (cyanidin, pelargonidin and delphinidin) and flavonols (kaempferol, quercetin and myricetin) and converted them to the corresponding 3-O-glucosides. The enzyme also accepted flavonoids which have not been found in Arabidopsis (delphinidin, myricetin). The molecular function of At5g17050 as flavonoid/anthocyanin 3-O-glucosyltransferase was confirmed using the anthocyaninless1 (anl1) mutant of Arabidopsis which showed a dramatic loss of glucosylated anthocyanin. The gene At5g17050 was expressed in all tissues investigated such as rosette leaves, stems, flower buds and roots.
   enzyme: flavonol 3-O-glucosyltransferase [Arabidopsis thaliana], encoded by UGT73B2 (AT4G34135); evidence: PMID 14697269. Note: The cDNA encoding a flavonol 3-O-glucosyltransferase (AtGT-1) was isolated from Arabidopsis thaliana. Its molecular function of attaching glucose to the 3-O-position of the C-ring was confirmed as recombinant protein expressed in E. coli. However, although the enzyme preferred to glucosylate the 3-O-position of flavonols such as kaempferol, quercetin and isorhamnetin, flavonoids missing the 3-hydroxyl group such as the flavanones eriodictyol and naringenin or the flavones luteolin and apigenin were glucosylated with high efficiency at the 7-O-position of the A-ring. In contrary to the reported substrate specificity of this enzyme another author reported the characterization of an enzyme encoded by the same locus (At4g34135) that has been specific for the 7-O-position (A-ring) of flavonols, flavanones and flavones but also had a lower affinity to glucosylate the 3-O-position (C-ring) of kaempferol and quercetin, eventually also forming the flavonol 3,5-diglucosides. The reversed position preference of the two reported enzymes originating from the same locus remains to be validated but may reflect the low substrate specificity of that glucosyltransferase (UGT73B2). Additional information: The Arabidopsis locus At4g34135 consists of two splice variants (At4g34135.1 and At4g34135.2)
   enzyme: quercetin 3-O-glucosyltransferase [Arabidopsis thaliana], encoded by UGT73C6 (AT2G36790); evidence: PMID 12900416. Note: Using a functional genomics approach to identify candidate genes in mutant lines of Arabidopsis lacking the commonly found flavonol-3-O-rhamnoside-7-O-rhamnosides, the cDNA encoding UDP-glucose:flavonol-3-O-glycoside-7-O-glucosyltransferase (UGT73C6) was isolated from Arabidopsis thaliana. Its molecular function of attaching a glucosyl residue to the 7-O-position of the flavonols kaempferol, quercetin and their 3-O-glycoside derivatives was confirmed by expressing and characterizing the recombinant protein in E. coli. UGT73C6 expressed a 10 time higher specific activity towards kaempferol/quercetin 3-O-rhamnoside in comparison to the corresponding aglycones. The glycosylation pattern obtained from UGT78D1 mutants and the preference of the 7-O-glucosyltransferase (UGT73C6) for glycosides indicates that the 7-O-glucosylation is the second step in forming the predominant flavonol diglycosides (flavonol 3-O-rhamnoside-7-O-rhamnoside, flavonol 3-O-rhamnoside-7-O-glucoside) present in Arabidopsis.
   enzyme: quercetin 3-O-glucosyltransferase [Pisum sativum], gene not recorded; inhibited by UDP (allosteric); evidence: PMID 160697, 6462109. Note: Glucosyltransferases involved in the production of flavonol triglucoside have been identified in crude enzyme extracts from Pisum sativum seedlings. It could be shown that three different glucosyltransferases are involved in the sequential glucosylation of flavonol aglycones such as kaempferol, quercetin and myrecitin. The partially purified kaempferol 3-O-glucosyltransferase accepted only flavonol aglycones forming the corresponding flavonol 3-O-monoglucoside but was unable to glucosylate resultant mono- or diglucoside. Although the enzyme could use TDP-glucose, UDP-glucose was the preferred donor with a threefold higher rate of glucose incorporation.
   enzyme: Glyma.02G104700 [Glycine max], encoded by Glyma.02G104700
   enzyme: Glyma.09G128400 [Glycine max], encoded by Glyma.09G128400
   enzyme: quercetin-3-O-glucosyltransferase [Allium cepa], gene not recorded. Note: Enzyme activity of quercetin-3-O-glucosyltransferase catalyzing the formation of quercetin-3-glucoside from quercetin was found in crude extracts from onion bulks of various onion cultivars (cv) and characterized with regard to molecular and catalytic properties. Quercetin-3-O-glucoside was only a minor flavonol component of onions with an average of 0.8 mg/100 g fresh weight. The red onion had about 4.5 times that amount while the white cultivar contained only traces of that flavonol. Despite this finding, quercetin-3-O-glucosyltransferase activity (~1.2 nmol x mg protein^-1 x min^-1) was also found in white onion cultivars. The quercetin-3-O-glucosyltransferase of the yellow cultivar Sapporoki was used to specify its activity across the onion bulk. From outer scale 3 (3.83 nmol x mg protein^-1 x min^-1) to inner scale 6 (3.02 nmol x mg protein^-1 x min^-1) the glucosyltransferase activity was higher than in the first two outer scales (1.16 and 2.13 nmol x mg protein^-1 x min^-1, respectively) indicating an ongoing biosynthesis of quercetin-3-glucoside towards the center of the bulb.
   enzyme: quercetin 3-O-glucosyltransferase [Arabidopsis thaliana], encoded by UGT78D1 (AT1G30530); evidence: PMID 12900416. Note: Using a functional genomics approach to identify candidate genes in mutant lines of Arabidopsis lacking the commonly found flavonol-3-O-rhamnoside-7-O-rhamnosides, the cDNA encoding UDP-rhamnose:flavonol-3-O-rhamnosyltransferase (UGT78D1) was isolated from Arabidopsis thaliana. Its molecular function of attaching a rhamnosyl residue to the 3-O-position of the flavonols kaempferol and quercetin was confirmed by expressing and characterizing the recombinant protein in E. coli. The glycosylation pattern obtained from UGT78D1 mutants and the preference of the 7-O-glucosyltransferase (UGT73C6) for glycosides rather than flavonol aglycons indicates that the 3-O-rhamnosylation is the first step in forming the predominant flavonol diglycosides (flavonol 3-O-rhamnoside-7-O-rhamnoside, flavonol 3-O-rhamnoside-7-O-glucoside) present in Arabidopsis.
   enzyme: quercetin 3-O-glucosyltransferase [Arabidopsis thaliana], encoded by UGT73B1 (AT4G34138). Note: The Arabidopsis thaliana UGT73B1 gene was shown to encode a protein with glucosyltransferase activity. The enzyme was expressed in E. coli as a GST-fusion protein. The purified protein was assayed for its substrate specificity: the enzyme was shown to catalyze the glucosylation of the naturally-occuring 2-cis-abscisate, as well as its 'unnatural' counterpart (-)-ABA.
   enzyme: Glyma.16G176000 [Glycine max], encoded by Glyma.16G176000
   enzyme: quercetin 3-O-glucosyltransferase [Arabidopsis thaliana], encoded by UGT71B1 (AT3G21750); evidence: PMID 11641410. Note: UGT71B1 is a glucosyltransferase that can attach glucose to a number of hydroxylated phenolic compounds as well as quercetins [PMID 15352060] in vitro. To date, the subcellular location of this protein has not been identified and its biological role has not been established in vivo. Nevertheless, its in vitro ability to target gentisate, a derivative of salicylate, as well quercetin indicates that it could potentially play a role in plant defense [PMID 11641410, 15352060].
2. quercetin-3-O-β-D-glucoside + UDP-α-D-glucose => quercetin-3-gentiobioside + UDP (EC 2.4.1)
   enzyme: quercetin-3-O-glucoside 1,6-glucosyltransferase [Catharanthus roseus], gene not recorded (protein curcumin glucoside 1,6-glucosyltransferase); activated by (-)-methyl jasmonate; evidence: PMID 17940060. Note: A UDP-α-D-glucose dependent curcumin glucoside 1,6-glucosyltransferase (UCGGT) was identified, purified and catalytically characterized from methyl jasmonate treated cultured cells of Catharanthus roseus. The UCGGT transferred β-D-glucose with strict regioselectivity (1->6) to various flavonoid glucosides, hence biosynthesizing the respective gentioside derivatives. When curcumin monoglucoside was provided as substrate UCGGT was able to catalyze the in vitro formation of curcumin 4'-O-β-D-gentiobioside. In the case of curcumin diglucoside as substrate UCGGT catalyzed the sequential, regioselective 1->6 addition of β-D-glucose to the 4'-positioned glucose (A-ring) and the 4"-positioned glucose (B-ring) forming curcumin 4'-O-β-D-gentiobiosyl 4''-O-β-D-glucoside and curcumin 4',4''-O-β-D-digentiobioside, respectively. In addition, UCGGT catalyzed the corresponding gentiobioside formation of flavonol and flavone glucosides. The preferred activated sugar donor for the curcumin glucoside 1,6-glucosyltransferase was UDP-α-D-glucose but the enzyme also exhibited a relative activity of 26% towards UDP-α-D-galactose.
   enzyme: quercetin-3-O-glucoside 1,6-glucosyltransferase [Catharanthus roseus], encoded by UGT3; activated by (-)-methyl jasmonate; evidence: PMID 19561332. Note: The cDNA encoding a flavonoid glucoside 1,6-glucosyltransferase was identified from a cDNA library of methyl jasmonate induced Catharanthus roseus cultured cells. The cDNA was expressed in Escherichia coli, purified and characterized with regard to molecular function and catalytic properties. The flavonoid glucoside 1,6-glucosyltransferase (UGT3) was able to catalyze the sequential sugar chain elongation of quercetin-3-glucoside to yield, over time, quercetin-3-gentiobioside, quercetin-3-gentiotrioside and quercetin-3-gentiotetraside. UGT3 only exhibited activity with β-D-glucose and catalyzed the 1,6-addition of β-D-glucose to another β-D-glucose molecule, hence forming gentiosides of varying length. The enzyme did not work on aglycones but accepted a broader spectrum of glucosylated phenolics including flavonole, flavone, isoflavone, polyketide and lignans. It appears that with regard to turnover efficiency (Kcat) the number of hydroxyl groups on ring B influences the enzyme activity. The glucosidic conversion of flavonoids with single 4'-OH groups on the B-ring was more efficient than with flavonoids possessing multiple hydroxyl groups. These results indicate that UGT3 recognizes both aglycone and glycone structure of potential substrates. A homology-based model structure of UGT3 docked with quercetin-3-glucoside and β-D-glucose indicated the importance of His125 and Asn206 for providing a wide enough pocket for the flavonoid glucosides to bind. His125 was also involved in the acceptor stabilization in the active center. UGT3 transcripts were only detected in leaves of Catharanthus roseus. The in vivo function of UGT3 as flavonoid glucosyltransferase remains to be shown as flavonoid gentiosides have not yet been reported from Catharanthus indicating another or additional function of the glucosyltransferase in xenobitics detoxification.
3. UDP-α-D-glucose + quercetin-3-gentiobioside => quercetin-3-gentiotrioside + UDP + H+ (EC 2.4.1)
   enzyme: quercetin gentiobioside 1,6-glucosyltransferase [Catharanthus roseus], encoded by UGT3; activated by (-)-methyl jasmonate; evidence: PMID 19561332. Note: The cDNA encoding a flavonoid glucoside 1,6-glucosyltransferase was identified from a cDNA library of methyl jasmonate induced Catharanthus roseus cultured cells. The cDNA was expressed in Escherichia coli, purified and characterized with regard to molecular function and catalytic properties. The flavonoid glucoside 1,6-glucosyltransferase (UGT3) was able to catalyze the sequential sugar chain elongation of quercetin-3-glucoside to yield, over time, quercetin-3-gentiobioside, quercetin-3-gentiotrioside and quercetin-3-gentiotetraside. UGT3 only exhibited activity with β-D-glucose and catalyzed the 1,6-addition of β-D-glucose to another β-D-glucose molecule, hence forming gentiosides of varying length. The enzyme did not work on aglycones but accepted a broader spectrum of glucosylated phenolics including flavonole, flavone, isoflavone, polyketide and lignans. It appears that with regard to turnover efficiency (Kcat) the number of hydroxyl groups on ring B influences the enzyme activity. The glucosidic conversion of flavonoids with single 4'-OH groups on the B-ring was more efficient than with flavonoids possessing multiple hydroxyl groups. These results indicate that UGT3 recognizes both aglycone and glycone structure of potential substrates. A homology-based model structure of UGT3 docked with quercetin-3-glucoside and β-D-glucose indicated the importance of His125 and Asn206 for providing a wide enough pocket for the flavonoid glucosides to bind. His125 was also involved in the acceptor stabilization in the active center. UGT3 transcripts were only detected in leaves of Catharanthus roseus. The in vivo function of UGT3 as flavonoid glucosyltransferase remains to be shown as flavonoid gentiosides have not yet been reported from Catharanthus indicating another or additional function of the glucosyltransferase in xenobitics detoxification.
4. UDP-α-D-glucose + quercetin-3-gentiotrioside => quercetin-3-gentiotetraside + UDP + H+ (EC 2.4.1)
   enzyme: quercetin gentiotrioside 1,6-glucosyltransferase [Catharanthus roseus], encoded by UGT3; activated by (-)-methyl jasmonate; evidence: PMID 19561332. Note: The cDNA encoding a flavonoid glucoside 1,6-glucosyltransferase was identified from a cDNA library of methyl jasmonate induced Catharanthus roseus cultured cells. The cDNA was expressed in Escherichia coli, purified and characterized with regard to molecular function and catalytic properties. The flavonoid glucoside 1,6-glucosyltransferase (UGT3) was able to catalyze the sequential sugar chain elongation of quercetin-3-glucoside to yield, over time, quercetin-3-gentiobioside, quercetin-3-gentiotrioside and quercetin-3-gentiotetraside. UGT3 only exhibited activity with β-D-glucose and catalyzed the 1,6-addition of β-D-glucose to another β-D-glucose molecule, hence forming gentiosides of varying length. The enzyme did not work on aglycones but accepted a broader spectrum of glucosylated phenolics including flavonole, flavone, isoflavone, polyketide and lignans. It appears that with regard to turnover efficiency (Kcat) the number of hydroxyl groups on ring B influences the enzyme activity. The glucosidic conversion of flavonoids with single 4'-OH groups on the B-ring was more efficient than with flavonoids possessing multiple hydroxyl groups. These results indicate that UGT3 recognizes both aglycone and glycone structure of potential substrates. A homology-based model structure of UGT3 docked with quercetin-3-glucoside and β-D-glucose indicated the importance of His125 and Asn206 for providing a wide enough pocket for the flavonoid glucosides to bind. His125 was also involved in the acceptor stabilization in the active center. UGT3 transcripts were only detected in leaves of Catharanthus roseus. The in vivo function of UGT3 as flavonoid glucosyltransferase remains to be shown as flavonoid gentiosides have not yet been reported from Catharanthus indicating another or additional function of the glucosyltransferase in xenobitics detoxification.

Genes (58): LjContig00222g0010297, Glyma.02G104600, Glyma.02G105300, UGT73B4, UGT73G1, UGT71D1, Glyma.12G058302, Lj3g0021326, Glyma.06G206700, LjContig00155g0000309, LjContig00155g0013494, Glyma.11G134300, UGT73B3, Lj4g0025345, UGT89B1, Lj1g0007161, UF3GT2, F3OGT, Glyma.02G104800, LjContig00155g0015810, Lj4g0004361, FGT, Lj6g0021042, UGT76E2, LjContig00155g0015949, Glyma.03G187600, Glyma.U031524, Lj1g0010913, Glyma.14G046500, Lj4g0013360, UGT76E1, UGT71C3, LjContig00155g0014724, UGT71C4, Glyma.01G067100, UGT78D2, LjContig00155g0003088, UGT88A1, UGT71B5, UGT72B3, UGT76E12, UGT78D3, UGT76E11, UGT73B2, UGT73C6, Lj2g0010208, UGT71B8, Glyma.02G104700, UGT73B5, Glyma.09G128400, UGT71C5, UGT78D1, UGT73B1, Lj5g0002064, UGT71C2, Glyma.16G176000, UGT71B1, UGT3

This is the pathway quercetin gentiotetraside biosynthesis

Identifier: PWY-7137
Pathway class: Flavonol Biosynthesis
Linked pathways: quercetin -> flavonol biosynthesis
Expected taxonomic range: Magnoliopsida
References: PMID 11130659, 20921162, 17935117, 19075837, 16137727, 12946402, 10973093, 14644434, 15842621, 19561332, 17940060

Summary:
Flavonoids belong to one of the best studied secondary metabolite classes because of the important roles they play in a plants life and the beneficiary effects they have on human health. The functions of the widely-distributed flavonoids are variegated and often distinct from each other within the plant kingdom reaching from pigmentation, pollinator attraction and UV screen to acting as signaling molecules between species, regulatory and hormonal functions and defense [PMID 11130659] [PMID 20921162]. Flavonoids exhibit antioxidant, antiallergenic, anti-inflammatory, anti-cancer and neuropharmacological activities [PMID 17935117] [PMID 19075837] which have been extensively exploited for long-term health benefits in humans. The vast structural diversity of flavonoids (~9000 compounds) can be attributed to modifications of the flavonoid core skeleton by e.g. glycolysation, acylation, methylation, prenylation and hydroxylation [PMID 16137727] [PMID 12946402]. Glycosylation not only contributes to the variety and complexity of flavonoids but also enhances their water solubility and consequently improves their chemical stability, metabolic availability and bioactivity [PMID 10973093]. Glycosyltransferases which attach additional sugar groups to existing sugar moieties of glucosides are less frequently reported in the literature despite the fact that the resulting compounds have been shown to further increase water solubility [PMID 14644434] and participate in the modification of physiological traits like color [PMID 15842621] and taste (see naringenin glycoside biosynthesis). The formation of quercetin gentiotetroside is based on the catalytic activity of a flavonol 1,6-glucosyltransferase which sequentially elongates the glucosidic side-chain of quercetin-3-glucoside by 1,6-addition of β-D-glucose to the respective terminal β-D-glucose of the growing gentioside (this pathway), (+)-sesaminol 2-O-β-D-glucoside (see sesaminol glucoside biosynthesis) and curcumin monoglucoside (see curcumin glucoside biosynthesis). The flavonol 1,6-glucosyltransferase (UGT3) did not express activity towards aglycones but accepted other monoglucosylated flavonols such as myricetin 3-O-glucoside and kaempferol-3-glucoside, the flavone glucosides apigenin 7-O-β-D-glucoside and luteolin 7-O-glucoside and the flavanone glucoside genistin forming the corresponding gentiobiosides with varying catalytic efficiency [PMID 19561332] [PMID 17940060]. However, phenolic gentiosides have not yet been identified in Catharanthus roseus and the in vivo activity of UGT3 remains to be shown.
